Target: GIMAP2
Organism: Homo sapiens
Identifier: Q9UG22
Protein name: GTPase IMAP family member 2

Regulation collected from pathway and interaction resources:
- FOXP3 (Forkhead box protein P3) regulates transcription of GIMAP2 [HTRIdb; PMID 20554955]
- Binding partners, no direction known: GIMAP2 [DIP, HINT, IntAct; PMID 21059949]

Intercellular roles and location: intracellular, transmembrane